Mechanism by which MCL attenuates the inflammatory response of NRK-52E cells
Micheliolide Attenuates Lipopolysaccharide-Induced Inflammation by Modulating the mROS/NF-κB/NLRP3 Axis in Renal Tubular Epithelial Cells. Xianghong Lei, et al. Mediators Inflamm. 2020;2020:3934769. PMC7448212, F6

Schematic diagram of the mechanism by which MCL attenuates the inflammatory response of NRK-52E cells. MCL inhibits the activation of the NF-κB pathway and NLRP3 inflammasome by inhibiting the release of mROS, thereby ameliorating tubular inflammation.

Possible Homo sapiens genes, matched automatically to the figure's text: NLRP3, MROS, IL1B, CASP1
